Curated chemical-gene interactions, Comparative Toxicogenomics Database
Organism: Homo sapiens

The compound results in decreased cleavage of protein alternative form:
- ADAMTS5 (PMID 19909832)

Effects on cell and tissue processes:
- [sodium arsenite affects carbohydrate metabolic process] which results in decreased abundance of the compound, in Hep G2 Cells (PMID 38734222)

Compound: mannosamine (MeSH C008322)
